Organism: Mus musculus
Source: miRTarBase
Content: experimentally tested microRNA to target interactions; genes are those of the organism named

Weak evidence from HITS-CLIP聽, PMID 24038734 (2):
- Zfp618 (zinc finger protein 618)
- Foxn3 (forkhead box N3)

microRNA: hsa-miR-210-3p
